MNXR149167: [methionine synthase] reductase

Reaction: 2 S-adenosyl-L-homocysteine (MNXM1102167) + H(+) (MNXM1) + NADP(+) (MNXM5) + 2 methylcob(III)alamin-[methionine synthase] (MNXM741431) = 2 S-adenosyl-L-methionine (MNXM1363767) + 2 cob(II)alamin-[methionine synthase] (MNXM732143) + NADPH (MNXM738702)
Mass and charge balanced.
EC numbers: 1.16.1.8 ([methionine synthase] reductase)

The same reaction in each source database:
- MetaCyc 2.1.1.135-RXN: 2 methylcob(III)alamin-[methionine synthase] + 2 S-adenosyl-L-homocysteine + NADP+ + H+ <= 2 S-adenosyl-L-methionine + 2 cob(II)alamin-[methionine synthase] + NADPH
